Reaction: NADP(+) (MNXM5) + (R)-3-hydroxy-cis-vacc-11-enoyl-[acyl-carrier protein] (MNXM6557) = 3-oxo-cis-vacc-11-enoyl-[acyl-carrier protein] (MNXM6840) + NADPH (MNXM738702)
Not balanced or not checked.
Compounds:
- NADP(+) (MNXM5; chebi:58349), C21H25N7O17P3, charge -3, SMILES NC(=O)C1=CC=C[N+]([C@@H]2O[C@H](COP(=O)([O-])OP(=O)([O-])OC[C@H]3O[C@@H](N4C=NC5=C4N=CN=C5N)[C@H](OP(=O)([O-])[O-])[C@@H]3O)[C@@H](O)[C@H]2O)=C1
- (R)-3-hydroxy-cis-vacc-11-enoyl-[acyl-carrier protein] (MNXM6557; biggM:3hcvac11eACP), C29H53N2O9PS*, charge -1, SMILES [*]OP(=O)([O-])OCC(C)(C)C(O)C(=O)NCCC(=O)NCCSC(=O)CC(O)CCCCCCCC=CCCCCCC
- 3-oxo-cis-vacc-11-enoyl-[acyl-carrier protein] (MNXM6840; biggM:3ocvac11eACP)
- NADPH (MNXM738702; chebi:57783), C21H26N7O17P3, charge -4, SMILES NC(=O)C1=CN([C@@H]2O[C@H](COP(=O)([O-])OP(=O)([O-])OC[C@H]3O[C@@H](N4C=NC5=C4N=CN=C5N)[C@H](OP(=O)([O-])[O-])[C@@H]3O)[C@@H](O)[C@H]2O)C=CC1

The same reaction in each source database:
- BiGG: (R)-3-hydroxy-cis-vacc-11-enoyl-[acyl-carrier protein] + Nicotinamide adenine dinucleotide phosphate = 3-oxo-cis-vacc-11-enoyl-[acyl-carrier protein] + H+ + Nicotinamide adenine dinucleotide phosphate - reduced
- BiGG: (R)-3-hydroxy-cis-vacc-11-enoyl-[acyl-carrier protein] + Nicotinamide adenine dinucleotide phosphate = 3-oxo-cis-vacc-11-enoyl-[acyl-carrier protein] + Nicotinamide adenine dinucleotide phosphate - reduced
- ModelSEED: NADPH + H+ + 3-oxo-cis-vacc-11-enoyl-[acyl-carrier protein] = NADP + (R)-3-hydroxy-cis-vacc-11-enoyl-[acyl-carrier protein]

Names: 3-oxoacyl-[acyl-carrier-protein] reductase (n-C18:1); 3-oxoacyl-[acyl-carrier-protein] reductase ((11Z)-n-C18:1); 3-oxoacyl-[acyl-carrier-protein] reductase (n-C18 1); 3OAR181; R_3OAR181; 3-oxoacyl-[acyl-carrier-protein] reductase
EC numbers: 1.1.1.100 (3-oxoacyl-[acyl-carrier-protein] reductase)
Source identifiers: BiGG 3OAR181, BiGG 3OAR181_1, BiGG 3OAR181_h, ModelSEED rxn07993, ModelSEED rxn34700
MetaNetX MNXR94949
